Impaired Platelet Aggregation
Key event 2179, AOP-Wiki

Level of organisation: Tissue
Upstream events: increased，Vascular endothelial dysfunction
Downstream events: Increase, Vascular disrupting effects

Part of:
- The AOP framework on ROS-mediated oxidative stress induced vascular disrupting effects (AOP 511, as key event)